LIMR
Organism: Homo sapiens
Source: UniProt family, family

Members (4):
- LMBR1, LMBR1L, LMBRD1, LMBRD2